Regulon: MetR regulon
Organism: Oceanobacter sp. RED65
Source: RegPrecise 3
Regulator type: Transcription factor
Regulation mode: repressor (activator)
Size: 5 genes in 3 operons
Method: comparative genomics reconstruction; positions are relative to the first gene's start codon
Biological process: Methionine biosynthesis
Effector: Homocysteine
Regulator family: LysR
Regulator locus tag: RED65_10519
Regulog: MetR - Oceanospirillales/Alteromonadales

Regulated operons:
- metR. Sites: ATGAATATTCCTAAT at -53 (score 3.6); CTGTATCTCATTCAT at -29 (score 3.7). Genes: metR (RED65_10519): Homocysteine-responsive transcriptional regulator of methionine metabolism, LysR family.
- PF08908-metE2. Sites: ATGAGATAAAATCAA at -86 (score 4.2); ATCAATTTTTTTCAT at -76 (score 4.6). Genes: PF08908 (RED65_13432): Protein of unknown function DUF1852; metE2 (RED65_13427): Methionine synthase II, vitamin-B12 independent (EC 2.1.1.14).
- metH-metH. Site: ATGAGTAGTATTCAA at -106 (score 4.4). Genes: metH (RED65_09029): 5-methyltetrahydrofolate--homocysteine methyltransferase (EC 2.1.1.13); metH (RED65_09024): 5-methyltetrahydrofolate--homocysteine methyltransferase (EC 2.1.1.13).
